MIR143 (microRNA 143)
Signalling relations curated in SPIKE. Organism: Homo sapiens.

Upstream: TP53 activates (+) MIR143. p53 directly modulates Drosha-mediated miRNA processing. [Suzuki 2011, PMID 20876186] [Suzuki 2009, PMID 19626115]
Upstream: ESR1 inhibits (-) MIR143 [Suzuki 2011, PMID 20876186] [Yamagata 2009, PMID 19854141]
Downstream: MIR143 inhibits (-) DNMT3A. Luciferase activity assay [Ng 2009, PMID 19638978]
Downstream: MIR143 inhibits (-) FNDC3B. Luciferase activity assay [Zhang 2009, PMID 19472311]
Downstream: MIR143 inhibits (-) KRAS. Luciferase activity assay [Chen 2009, PMID 19137007]
Downstream: MIR143 inhibits (-) MAPK7 by mrna stability [Clape 2009, PMID 19855844] [Takagi 2009, PMID 19439999] [Lui 2007, PMID 17616659]